Curated chemical-gene interactions, Comparative Toxicogenomics Database
Organism: Homo sapiens

The compound analog results in decreased expression of protein:
- BIRC5, BRCA1, CDK2, CDKN1A, MYC (PMID 30840857)

The compound analog results in decreased expression of mRNA:
- ABCB1, CTNNB1, MYC (PMID 30840857)

The compound analog results in increased expression of mRNA:
- CDKN1A (PMID 30840857)

The compound analog results in increased expression of protein:
- H2AX (PMID 30840857)

The compound analog results in increased cleavage of protein:
- PARP1 (PMID 30840857)

The compound analog results in increased phosphorylation of protein:
- TP53 (PMID 30840857)

Effects on cell and tissue processes:
- the compound analog results in increased apoptotic process, in Stomach, Cell Line, Tumor (PMID 30840857)
- the compound analog results in decreased ATP biosynthetic process, in Stomach, Cell Line, Tumor (PMID 30840857)
- the compound analog results in decreased cellular metabolic process, in Stomach, Cell Line, Tumor (PMID 30840857)
- the compound analog results in increased cellular response to DNA damage stimulus, in Stomach, Cell Line, Tumor (PMID 30840857)
- [the compound analog results in increased negative regulation of mitotic cell cycle] which results in increased mitotic S phase, in Stomach, Cell Line, Tumor (PMID 30840857)
- the compound analog results in increased negative regulation of mitotic cell cycle, in Stomach, Cell Line, Tumor (PMID 30840857)
- the compound analog results in increased reactive oxygen species biosynthetic process, in Stomach, Cell Line, Tumor (PMID 30840857)
- the compound analog affects regulation of mitochondrial membrane potential, in Stomach, Cell Line, Tumor, Mitochondrial Membranes (PMID 30840857)
- the compound analog results in decreased wound healing, spreading of cells, in Stomach, Cell Line, Tumor (PMID 30840857)

Compound: naphthalenediimide (MeSH C542131)
